Pathway figure: PI 3 Kinase Related Kinases-Independent Proteolysis of BRCA1 Regulates Rad51 Recruitment during Genotoxic Stress in Human Cells
Paper: PI 3 Kinase Related Kinases-Independent Proteolysis of BRCA1 Regulates Rad51 Recruitment during Genotoxic Stress in Human Cells. Ian Hammond-Martel, et al. PLoS One. 2010;5(11):e14027. PMC2984446, F10
Possible Homo sapiens genes, matched automatically to the figure's text: BCL10, BARD1, BRCA1, RAD51

Caption: In response to MMS, human cells induce a signaling pathway that culminates in BRCA1/BARD1 downregulation. This prevents the unwanted assembly of the HR machinery at the early stage of the MMS-induced DNA damage response. At the second stage, recovery and assembly of HR proteins ensure the repair of DSBs generated by replication blocks.
